Organism: Populus euphratica (Euphrates poplar)

Sub-pathway: L-homocysteine from S-adenosyl-L-homocysteine
Step 1 of 1: Adenosylhomocysteinase 2, UniProt P84532, EC 3.13.2.1
  S-adenosyl-L-homocysteine + H2O = L-homocysteine + adenosine [RHEA:21708]
  Cofactors: NAD(+)
Step 1 of 1: Adenosylhomocysteinase 1, UniProt P84533, EC 3.13.2.1
  S-adenosyl-L-homocysteine + H2O = L-homocysteine + adenosine [RHEA:21708]
  Cofactors: NAD(+)

Pathway: L-homocysteine biosynthesis (amino-acid biosynthesis) in Populus euphratica (Euphrates poplar).
